Receptor: Bsg
Organism: Drosophila melanogaster

Ligands in cell-cell communication lists:
- Bsg: listed by FlyPhoneDB2; other; high rank; annotation
- Manf (Mesencephalic astrocyte-derived neurotrophic factor homolog): listed by FlyPhoneDB2; other; high rank; annotation